# H2AC14 (H2A clustered histone 14)

Organism: Homo sapiens
Source: PhosphoSitePlus regulatory sites

Modified sites with a known effect (1):
- T120 phosphorylation: AVLLPKKtESHHKTK | domain Histone_H2A_C | process: carcinogenesis, induced; cell growth, induced; transcription, inhibited | PMID 37760992

Protein type: DNA-binding
UniProt: Q99878
